Curated chemical-gene interactions, Comparative Toxicogenomics Database (part 6 of 9)
Organism: Rattus norvegicus

- AHR protein alternative form affects the reaction [the compound results in decreased expression of DNAJC2 mRNA] (PMID 21215274)
- AHR protein alternative form affects the reaction [the compound results in decreased expression of DPH5 mRNA] (PMID 21215274)
- AHR protein alternative form affects the reaction [the compound results in decreased expression of EEPD1 mRNA] (PMID 21215274)
- AHR protein alternative form affects the reaction [the compound results in decreased expression of EMB mRNA] (PMID 21215274)
- AHR protein alternative form affects the reaction [the compound results in decreased expression of EMC8 mRNA] (PMID 21215274)
- AHR protein alternative form affects the reaction [the compound results in decreased expression of FADS3 mRNA] (PMID 21215274)
- AHR protein alternative form affects the reaction [the compound results in decreased expression of FAM149B1 mRNA] (PMID 21215274)
- AHR protein alternative form affects the reaction [the compound results in decreased expression of FAM174C mRNA] (PMID 21215274)
- AHR protein alternative form affects the reaction [the compound results in decreased expression of FAT1 mRNA] (PMID 21215274)
- AHR protein alternative form affects the reaction [the compound results in decreased expression of FGR mRNA] (PMID 21215274)
- AHR protein alternative form affects the reaction [the compound results in decreased expression of FOXA3 mRNA] (PMID 21215274)
- AHR protein alternative form affects the reaction [the compound results in decreased expression of GEMIN2 mRNA] (PMID 21215274)
- AHR protein alternative form affects the reaction [the compound results in decreased expression of GHDC mRNA] (PMID 21215274)
- AHR protein alternative form affects the reaction [the compound results in decreased expression of GNPAT mRNA] (PMID 21215274)
- AHR protein alternative form affects the reaction [the compound results in decreased expression of GPAT2 mRNA] (PMID 21215274)
- AHR protein alternative form affects the reaction [the compound results in decreased expression of HAO2 mRNA] (PMID 21215274)
- AHR protein alternative form affects the reaction [the compound results in decreased expression of HDHD3 mRNA] (PMID 21215274)
- AHR protein alternative form affects the reaction [the compound results in decreased expression of HHEX mRNA] (PMID 21215274)
- AHR protein alternative form affects the reaction [the compound results in decreased expression of HSF2 mRNA] (PMID 21215274)
- AHR protein alternative form affects the reaction [the compound results in decreased expression of IDH3A mRNA] (PMID 21215274)
- AHR protein alternative form affects the reaction [the compound results in decreased expression of IFT20 mRNA] (PMID 21215274)
- AHR protein alternative form affects the reaction [the compound results in decreased expression of IL11RA1 mRNA] (PMID 21215274)
- AHR protein alternative form affects the reaction [the compound results in decreased expression of IL15 mRNA] (PMID 21215274)
- AHR protein alternative form affects the reaction [the compound results in decreased expression of INHBA mRNA] (PMID 21215274)
- AHR protein alternative form affects the reaction [the compound results in decreased expression of INPP5F mRNA] (PMID 21215274)
- AHR protein alternative form affects the reaction [the compound results in decreased expression of IPMK mRNA] (PMID 21215274)
- AHR protein alternative form affects the reaction [the compound results in decreased expression of ISYNA1 mRNA] (PMID 21215274)
- AHR protein alternative form affects the reaction [the compound results in decreased expression of ITGA2B mRNA] (PMID 21215274)
- AHR protein alternative form affects the reaction [the compound results in decreased expression of ITGA7 mRNA] (PMID 21215274)
- AHR protein alternative form affects the reaction [the compound results in decreased expression of LDB1 mRNA] (PMID 21215274)
- AHR protein alternative form affects the reaction [the compound results in decreased expression of LST1 mRNA] (PMID 21215274)
- AHR protein alternative form affects the reaction [the compound results in decreased expression of LTBP4 mRNA] (PMID 21215274)
- AHR protein alternative form affects the reaction [the compound results in decreased expression of LTC4S mRNA] (PMID 21215274)
- AHR protein alternative form affects the reaction [the compound results in decreased expression of LUC7L3 mRNA] (PMID 21215274)
- AHR protein alternative form affects the reaction [the compound results in decreased expression of LYRM1 mRNA] (PMID 21215274)
- AHR protein alternative form affects the reaction [the compound results in decreased expression of MAD2L2 mRNA] (PMID 21215274)
- AHR protein alternative form affects the reaction [the compound results in decreased expression of MAPK3 mRNA] (PMID 21215274)
- AHR protein alternative form affects the reaction [the compound results in decreased expression of MBD6 mRNA] (PMID 21215274)
- AHR protein alternative form affects the reaction [the compound results in decreased expression of MED8 mRNA] (PMID 21215274)
- AHR protein alternative form affects the reaction [the compound results in decreased expression of MEX3B mRNA] (PMID 21215274)
- AHR protein alternative form affects the reaction [the compound results in decreased expression of MGAT4B mRNA] (PMID 21215274)
- AHR protein alternative form affects the reaction [the compound results in decreased expression of MGLL mRNA] (PMID 21215274)
- AHR protein alternative form affects the reaction [the compound results in decreased expression of MIOX mRNA] (PMID 21215274)
- AHR protein alternative form affects the reaction [the compound results in decreased expression of MME mRNA] (PMID 21215274)
- AHR protein alternative form affects the reaction [the compound results in decreased expression of MND1 mRNA] (PMID 21215274)
- AHR protein alternative form affects the reaction [the compound results in decreased expression of MRGBP mRNA] (PMID 21215274)
- AHR protein alternative form affects the reaction [the compound results in decreased expression of MRPL53 mRNA] (PMID 21215274)
- AHR protein alternative form affects the reaction [the compound results in decreased expression of MRPS27 mRNA] (PMID 21215274)
- AHR protein alternative form affects the reaction [the compound results in decreased expression of MRTO4 mRNA] (PMID 21215274)
- AHR protein alternative form affects the reaction [the compound results in decreased expression of MYC mRNA] (PMID 21215274)
- AHR protein alternative form affects the reaction [the compound results in decreased expression of MYO1E mRNA] (PMID 21215274)
- AHR protein alternative form affects the reaction [the compound results in decreased expression of NAA20 mRNA] (PMID 21215274)
- AHR protein alternative form affects the reaction [the compound results in decreased expression of NAT8B mRNA] (PMID 21215274)
- AHR protein alternative form affects the reaction [the compound results in decreased expression of NCOR2 mRNA] (PMID 21215274)
- AHR protein alternative form affects the reaction [the compound results in decreased expression of NFRKB mRNA] (PMID 21215274)
- AHR protein alternative form affects the reaction [the compound results in decreased expression of NHERF2 mRNA] (PMID 21215274)
- AHR protein alternative form affects the reaction [the compound results in decreased expression of NISCH mRNA] (PMID 21215274)
- AHR protein alternative form affects the reaction [the compound results in decreased expression of NTMT1 mRNA] (PMID 21215274)
- AHR protein alternative form affects the reaction [the compound results in decreased expression of NUBP1 mRNA] (PMID 21215274)
- AHR protein alternative form affects the reaction [the compound results in decreased expression of OPTN mRNA] (PMID 21215274)
- AHR protein alternative form affects the reaction [the compound results in decreased expression of PCMT1 mRNA] (PMID 21215274)
- AHR protein alternative form affects the reaction [the compound results in decreased expression of PDE6D mRNA] (PMID 21215274)
- AHR protein alternative form affects the reaction [the compound results in decreased expression of PDLIM1 mRNA] (PMID 21215274)
- AHR protein alternative form affects the reaction [the compound results in decreased expression of PDLIM2 mRNA] (PMID 21215274)
- AHR protein alternative form affects the reaction [the compound results in decreased expression of PEX11A mRNA] (PMID 21215274)
- AHR protein alternative form affects the reaction [the compound results in decreased expression of PFKL mRNA] (PMID 21215274)
- AHR protein alternative form affects the reaction [the compound results in decreased expression of PHLDA3 mRNA] (PMID 21215274)
- AHR protein alternative form affects the reaction [the compound results in decreased expression of PHOSPHO1 mRNA] (PMID 21215274)
- AHR protein alternative form affects the reaction [the compound results in decreased expression of PIAS3 mRNA] (PMID 21215274)
- AHR protein alternative form affects the reaction [the compound results in decreased expression of PIK3C3 mRNA] (PMID 21215274)
- AHR protein alternative form affects the reaction [the compound results in decreased expression of PIK3R1 mRNA] (PMID 21215274)
- AHR protein alternative form affects the reaction [the compound results in decreased expression of PLCG1 mRNA] (PMID 21215274)
- AHR protein alternative form affects the reaction [the compound results in decreased expression of PLEKHA4 mRNA] (PMID 21215274)
- AHR protein alternative form affects the reaction [the compound results in decreased expression of POGLUT3 mRNA] (PMID 21215274)
- AHR protein alternative form affects the reaction [the compound results in decreased expression of POLD2 mRNA] (PMID 21215274)
- AHR protein alternative form affects the reaction [the compound results in decreased expression of POLD3 mRNA] (PMID 21215274)
- AHR protein alternative form affects the reaction [the compound results in decreased expression of POP1 mRNA] (PMID 21215274)
- AHR protein alternative form affects the reaction [the compound results in decreased expression of PPFIBP1 mRNA] (PMID 21215274)
- AHR protein alternative form affects the reaction [the compound results in decreased expression of PRICKLE3 mRNA] (PMID 21215274)
- AHR protein alternative form affects the reaction [the compound results in decreased expression of PRPF39 mRNA] (PMID 21215274)
- AHR protein alternative form affects the reaction [the compound results in decreased expression of PRTG mRNA] (PMID 21215274)
- AHR protein alternative form affects the reaction [the compound results in decreased expression of PSMB8 mRNA] (PMID 21215274)
- AHR protein alternative form affects the reaction [the compound results in decreased expression of PSMB9 mRNA] (PMID 21215274)
- AHR protein alternative form affects the reaction [the compound results in decreased expression of PTPRR mRNA] (PMID 21215274)
- AHR protein alternative form affects the reaction [the compound results in decreased expression of PTTG1IP mRNA] (PMID 21215274)
- AHR protein alternative form affects the reaction [the compound results in decreased expression of RAB13 mRNA] (PMID 21215274)
- AHR protein alternative form affects the reaction [the compound results in decreased expression of RAB3D mRNA] (PMID 21215274)
- AHR protein alternative form affects the reaction [the compound results in decreased expression of RASGRP2 mRNA] (PMID 21215274)
- AHR protein alternative form affects the reaction [the compound results in decreased expression of RCAN2 mRNA] (PMID 21215274)
- AHR protein alternative form affects the reaction [the compound results in decreased expression of RDH2 mRNA] (PMID 21215274)
- AHR protein alternative form affects the reaction [the compound results in decreased expression of RDM1 mRNA] (PMID 21215274)
- AHR protein alternative form affects the reaction [the compound results in decreased expression of RFC4 mRNA] (PMID 21215274)
- AHR protein alternative form affects the reaction [the compound results in decreased expression of RGD1359108 mRNA] (PMID 21215274)
- AHR protein alternative form affects the reaction [the compound results in decreased expression of RMDN2 mRNA] (PMID 21215274)
- AHR protein alternative form affects the reaction [the compound results in decreased expression of RNF19A mRNA] (PMID 21215274)
- AHR protein alternative form affects the reaction [the compound results in decreased expression of RNF215 mRNA] (PMID 21215274)
- AHR protein alternative form affects the reaction [the compound results in decreased expression of RPP30 mRNA] (PMID 21215274)
- AHR protein alternative form affects the reaction [the compound results in decreased expression of RTP4 mRNA] (PMID 21215274)
- AHR protein alternative form affects the reaction [the compound results in decreased expression of SGPL1 mRNA] (PMID 21215274)
- AHR protein alternative form affects the reaction [the compound results in decreased expression of SH3YL1 mRNA] (PMID 21215274)
- AHR protein alternative form affects the reaction [the compound results in decreased expression of SHROOM1 mRNA] (PMID 21215274)
- AHR protein alternative form affects the reaction [the compound results in decreased expression of SIVA1 mRNA] (PMID 21215274)
- AHR protein alternative form affects the reaction [the compound results in decreased expression of SLC13A2 mRNA] (PMID 21215274)
- AHR protein alternative form affects the reaction [the compound results in decreased expression of SLC16A1 mRNA] (PMID 21215274)
- AHR protein alternative form affects the reaction [the compound results in decreased expression of SLC25A38 mRNA] (PMID 21215274)
- AHR protein alternative form affects the reaction [the compound results in decreased expression of SLC34A2 mRNA] (PMID 21215274)
- AHR protein alternative form affects the reaction [the compound results in decreased expression of SMIM14 mRNA] (PMID 21215274)
- AHR protein alternative form affects the reaction [the compound results in decreased expression of SPA17 mRNA] (PMID 21215274)
- AHR protein alternative form affects the reaction [the compound results in decreased expression of SPHK2 mRNA] (PMID 21215274)
- AHR protein alternative form affects the reaction [the compound results in decreased expression of SPPL2B mRNA] (PMID 21215274)
- AHR protein alternative form affects the reaction [the compound results in decreased expression of SPRYD4 mRNA] (PMID 21215274)
- AHR protein alternative form affects the reaction [the compound results in decreased expression of SRM mRNA] (PMID 21215274)
- AHR protein alternative form affects the reaction [the compound results in decreased expression of STARD5 mRNA] (PMID 21215274)
- AHR protein alternative form affects the reaction [the compound results in decreased expression of STK16 mRNA] (PMID 21215274)
- AHR protein alternative form affects the reaction [the compound results in decreased expression of STMN3 mRNA] (PMID 21215274)
- AHR protein alternative form affects the reaction [the compound results in decreased expression of STX2 mRNA] (PMID 21215274)
- AHR protein alternative form affects the reaction [the compound results in decreased expression of STX4 mRNA] (PMID 21215274)
- AHR protein alternative form affects the reaction [the compound results in decreased expression of TBCB mRNA] (PMID 21215274)
- AHR protein alternative form affects the reaction [the compound results in decreased expression of TBKBP1 mRNA] (PMID 21215274)
- AHR protein alternative form affects the reaction [the compound results in decreased expression of TCIRG1 mRNA] (PMID 21215274)
- AHR protein alternative form affects the reaction [the compound results in decreased expression of TCN2 mRNA] (PMID 21215274)
- AHR protein alternative form affects the reaction [the compound results in decreased expression of TDRKH mRNA] (PMID 21215274)
- AHR protein alternative form affects the reaction [the compound results in decreased expression of THUMPD2 mRNA] (PMID 21215274)
- AHR protein alternative form affects the reaction [the compound results in decreased expression of TIMM10 mRNA] (PMID 21215274)
- AHR protein alternative form affects the reaction [the compound results in decreased expression of TLE3 mRNA] (PMID 21215274)
- AHR protein alternative form affects the reaction [the compound results in decreased expression of TMBIM1 mRNA] (PMID 21215274)
- AHR protein alternative form affects the reaction [the compound results in decreased expression of TMEM147 mRNA] (PMID 21215274)
- AHR protein alternative form affects the reaction [the compound results in decreased expression of TMEM252 mRNA] (PMID 21215274)
- AHR protein alternative form affects the reaction [the compound results in decreased expression of TOMM5 mRNA] (PMID 21215274)
- AHR protein alternative form affects the reaction [the compound results in decreased expression of TRIM41 mRNA] (PMID 21215274)
- AHR protein alternative form affects the reaction [the compound results in decreased expression of TRMT1 mRNA] (PMID 21215274)
- AHR protein alternative form affects the reaction [the compound results in decreased expression of TRMT44 mRNA] (PMID 21215274)
- AHR protein alternative form affects the reaction [the compound results in decreased expression of TSEN54 mRNA] (PMID 21215274)
- AHR protein alternative form affects the reaction [the compound results in decreased expression of UBE2E2 mRNA] (PMID 21215274)
- AHR protein alternative form affects the reaction [the compound results in decreased expression of UBE2G2 mRNA] (PMID 21215274)
- AHR protein alternative form affects the reaction [the compound results in decreased expression of UCKL1 mRNA] (PMID 21215274)
- AHR protein alternative form affects the reaction [the compound results in decreased expression of VAMP2 mRNA] (PMID 21215274)
- AHR protein alternative form affects the reaction [the compound results in decreased expression of VARS2 mRNA] (PMID 21215274)
- AHR protein alternative form affects the reaction [the compound results in decreased expression of WDR89 mRNA] (PMID 21215274)
- AHR protein alternative form affects the reaction [the compound results in decreased expression of YBX3 mRNA] (PMID 21215274)
- AHR protein alternative form affects the reaction [the compound results in decreased expression of ZCCHC7 mRNA] (PMID 21215274)
- AHR protein alternative form affects the reaction [the compound results in decreased expression of ZFP385A mRNA] (PMID 21215274)
- AHR protein alternative form affects the reaction [the compound results in decreased expression of ZFP513 mRNA] (PMID 21215274)
- AHR protein alternative form affects the reaction [the compound results in decreased expression of ZFP68 mRNA] (PMID 21215274)
- AHR protein alternative form affects the reaction [the compound results in decreased expression of ZMIZ2 mRNA] (PMID 21215274)
- AHR protein alternative form affects the reaction [the compound results in decreased expression of ZMYM6 mRNA] (PMID 21215274)
- AHR protein alternative form affects the reaction [the compound results in decreased expression of ZSCAN21 mRNA] (PMID 21215274)
- AHR protein alternative form affects the reaction [the compound results in increased expression of CCL2 mRNA] (PMID 21215274)
- AHR protein alternative form affects the reaction [the compound results in increased expression of IGFBP1 mRNA] (PMID 21215274)
- AHR protein alternative form affects the reaction [the compound results in increased expression of MCPT2 mRNA] (PMID 21215274)
- AHR protein alternative form affects the reaction [the compound results in increased expression of PER2 mRNA] (PMID 21215274)
- AHR protein alternative form affects the reaction [the compound results in increased expression of PLA2G12A mRNA] (PMID 21215274)
- AHR protein alternative form affects the reaction [the compound results in increased expression of PNPLA3 mRNA] (PMID 21215274)
- AHR protein alternative form affects the reaction [the compound results in increased expression of RAB30 mRNA] (PMID 21215274)
- AHR protein alternative form affects the reaction [the compound results in increased expression of S100G mRNA] (PMID 21215274)
- AHR protein alternative form affects the reaction [the compound results in increased expression of STK24 mRNA] (PMID 21215274)
- AHR protein alternative form inhibits the reaction [the compound results in increased expression of CYP2F4 mRNA] (PMID 21215274)
- AHR protein alternative form inhibits the reaction [the compound results in increased expression of GCK mRNA] (PMID 21215274)
- AHR protein alternative form inhibits the reaction [the compound results in increased expression of LGALSL mRNA] (PMID 21215274)
- AHR protein alternative form inhibits the reaction [the compound results in increased expression of MAP2K6 mRNA] (PMID 21215274)
- AHR protein alternative form inhibits the reaction [the compound results in increased expression of PLIN2 mRNA] (PMID 21215274)
- AHR protein alternative form inhibits the reaction [the compound results in increased expression of RSAD2 mRNA] (PMID 21215274)
- AHR protein alternative form inhibits the reaction [the compound results in increased expression of TMEM86A mRNA] (PMID 21215274)
- AHR protein alternative form results in decreased susceptibility to the compound (PMID 21215274)
- AHR protein mutant form results in decreased susceptibility to the compound (PMID 15050403)
- AHR protein promotes the reaction [the compound inhibits the reaction [Diethylnitrosamine results in increased phosphorylation of TP53 protein]] (PMID 15459018)
- AHR protein promotes the reaction [the compound results in increased expression of CYP1A1 mRNA] (PMID 11752103)
- AHR protein promotes the reaction [the compound results in increased expression of CYP1A1 protein] (PMID 14742684, 25233930)
- AHR protein promotes the reaction [the compound results in increased expression of CYP1B1 protein] (PMID 25233930)
- AHR protein promotes the reaction [the compound results in increased expression of RAF1 mRNA] (PMID 18708364)
- AHR protein promotes the reaction [the compound results in increased expression of UGT1A6 mRNA] (PMID 12948865)
- AHR protein promotes the reaction [the compound results in increased phosphorylation of TP53 protein] (PMID 15093247)
- AHR protein promotes the reaction [TNF protein promotes the reaction [the compound results in increased expression of CYP1B1 protein]] (PMID 25233930)
- AHR protein results in increased susceptibility to the compound (PMID 10036220, 12649045, 18708364)
- AHR results in increased susceptibility to the compound (PMID 17141280, 19371626)
- alpha-naphthoflavone inhibits the reaction [the compound results in increased activity of AHR protein] (PMID 7669069)
- alpha-naphthoflavone inhibits the reaction [[the compound results in increased activity of AHR protein] which results in increased expression of CYP1A1 mRNA] (PMID 7669069)
- alpha-naphthoflavone inhibits the reaction [the compound results in increased localization of and results in increased activity of AHR protein] (PMID 1329656)
- aminoflavone inhibits the reaction [the compound binds to AHR protein] (PMID 8866830)
- arsenite inhibits the reaction [the compound promotes the reaction [[AHR protein co-treated with ARNT protein] binds to CYP1A1 promoter]] (PMID 22159698)
- arsenite inhibits the reaction [the compound results in increased activity of and results in increased localization of [AHR protein co-treated with ARNT protein]] (PMID 22159698)
- arsenite inhibits the reaction [the compound results in increased localization of AHR protein] (PMID 22159698)
- benz(a)anthracene inhibits the reaction [the compound binds to AHR protein] (PMID 3005314, 3024361)
- Benzo(a)pyrene inhibits the reaction [the compound binds to AHR protein] (PMID 3005314, 3024361, 9395520)
- benzyloxycarbonyl-isoleucyl-glutamyl(O-tert-butyl)-alanyl-leucinal inhibits the reaction [the compound results in increased degradation of AHR protein] (PMID 17445780)
- benzyloxycarbonylleucyl-leucyl-leucine aldehyde inhibits the reaction [the compound results in increased degradation of and affects the localization of AHR protein] (PMID 10497241)
- beta-Naphthoflavone inhibits the reaction [the compound binds to AHR protein] (PMID 3005314)
- Cytidine Triphosphate affects the folding of [the compound binds to AHR protein] (PMID 1848756)
- Dexamethasone promotes the reaction [the compound results in increased expression of AHR mRNA] (PMID 17690134)
- diphosphoric acid affects the folding of [the compound binds to AHR protein] (PMID 1848756)
- Diuron inhibits the reaction [the compound results in increased activity of AHR protein] (PMID 16788953)
- Dizocilpine Maleate inhibits the reaction [the compound promotes the reaction [AHR protein binds to CYP1A1 promoter]] (PMID 17973980)
- Edetic Acid inhibits the reaction [the compound promotes the reaction [AHR protein binds to CYP1A1 enhancer]] (PMID 1322109)
- Firemaster BP-6 inhibits the reaction [the compound binds to AHR protein] (PMID 6275573)
- Flame Retardants inhibits the reaction [the compound binds to AHR protein] (PMID 6275573)
- Flavones inhibits the reaction [the compound binds to AHR protein] (PMID 10101030)
- [Genistein co-treated with the compound] affects the activity of AHR protein (PMID 19286049)
- Guanosine Triphosphate affects the folding of [the compound binds to AHR protein] (PMID 1848756)
- Halogenated Diphenyl Ethers inhibits the reaction [the compound binds to and results in increased activity of AHR protein] (PMID 15456928)
- hexabrominated diphenyl ether 153 inhibits the reaction [the compound results in increased activity of AHR protein] (PMID 16601081)
- hexabromodiphenyl ether 154 inhibits the reaction [the compound results in increased activity of AHR protein] (PMID 16601081)
- Hexachlorobenzene inhibits the reaction [the compound binds to AHR protein] (PMID 2539049)
- indole-3-carbinol inhibits the reaction [the compound binds to AHR protein] (PMID 8384853)
- lactacystin inhibits the reaction [the compound results in increased degradation of AHR protein] (PMID 17445780)
- Methylcholanthrene inhibits the reaction [the compound binds to AHR protein] (PMID 3005314, 3024361)
- Mifepristone inhibits the reaction [Dexamethasone promotes the reaction [the compound results in increased expression of AHR mRNA]] (PMID 17690134)
- molybdate inhibits the reaction [Potassium Chloride inhibits the reaction [the compound binds to AHR protein]] (PMID 3015922)
- pentabrominated diphenyl ether 100 inhibits the reaction [the compound results in increased activity of AHR protein] (PMID 16601081)
- Phenylurea Compounds analog inhibits the reaction [the compound results in increased activity of AHR protein] (PMID 16788953)
- picene inhibits the reaction [the compound binds to AHR protein] (PMID 3024361)
- Plant Extracts inhibits the reaction [the compound results in increased activity of AHR protein] (PMID 22394227)
- Potassium Chloride inhibits the reaction [the compound binds to AHR protein] (PMID 3015922)
- Primaquine inhibits the reaction [the compound binds to AHR protein] (PMID 14742684)
- pyrene inhibits the reaction [the compound binds to AHR protein] (PMID 3024361)
- rutecarpine inhibits the reaction [the compound binds to AHR protein] (PMID 19853001)
- sodium molybdate(VI) inhibits the reaction [the compound binds to AHR protein] (PMID 8395819)
- the compound affects the localization of and results in increased activity of AHR protein (PMID 17576166, 21048045)
- the compound affects the localization of and results in increased degradation of AHR protein (PMID 10497241)
- [the compound binds to AHR protein] which affects the localization of PRKCA protein (PMID 15761253)
- [the compound binds to AHR protein] which affects the localization of PRKCE protein (PMID 15761253)
- [the compound binds to AHR protein] which binds to ARNT protein (PMID 7808420, 9056263)
- [[the compound binds to AHR protein] which binds to ARNT protein] which binds to CYP1A1 enhancer (PMID 7808420)
- [the compound binds to AHR protein] which binds to CYP1A1 enhancer (PMID 1659385)
- [the compound binds to AHR protein] which binds to CYP1A1 promoter (PMID 15934323)
- the compound binds to and affects the activity of AHR protein (PMID 15914905)
- the compound binds to and results in increased activity of AHR protein (PMID 11525907, 12490138, 12559965)
- the compound binds to and results in increased activity of AHR protein mutant form (PMID 14742684)
- [the compound binds to and results in increased activity of AHR protein] which results in decreased expression of AXIN2 mRNA (PMID 21602191)

Compound: Tetrachlorodibenzodioxin (MeSH D013749)
